Enzyme: Transferred to 3.4.23.49
EC 3.4.21.87
Class: Hydrolases > Acting on peptide bonds (peptidases) > Serine endopeptidases

[Comment]
Transferred entry: omptin. Now EC 3.4.23.49, omptin. The enzyme is not a serine protease, as thought previously, but an aspartate protease

[History]
EC 3.4.21.87 created 1993, deleted 2006
